Genetic and Metabolomic Dissection of the Ergothioneine and Selenoneine Biosynthetic Pathway in the Fission Yeast, S. pombe, and Construction of an Overproduction System
Genetic and Metabolomic Dissection of the Ergothioneine and Selenoneine Biosynthetic Pathway in the Fission Yeast, S. pombe, and Construction of an Overproduction System. Tomáš Pluskal, et al. PLoS One. 2014;9(5):e97774. PMC4020840, F4

. Summary of the described EGT and selenoneine biosynthetic pathway in S. pombe, and its transcriptional regulation.

Automatic matches of the figure's words to Homo sapiens gene names (unchecked): HMOX2, CD2, MEI4
